A biochemical reaction

## Equation
3'-Phosphoadenylyl sulfate + Choline <=> Adenosine 3',5'-bisphosphate + Choline sulfate

## Compounds
  3'-Phosphoadenylyl sulfate (C00053, C10H15N5O13P2S)
  Adenosine 3',5'-bisphosphate (C00054, C10H15N5O10P2)
  Choline (C00114, C5H14NO)
  Choline sulfate (C00919, C5H13NO4S)

## Substrate-product pairs
  3'-Phosphoadenylyl sulfate / Adenosine 3',5'-bisphosphate (RC00007)
  Choline / Choline sulfate (RC00134)

The reaction described above: 3'-phosphoadenylyl-sulfate:choline sulfotransferase
KEGG reaction R01027

## Enzymes
  choline sulfotransferase (EC 2.8.2.6)

## Cross-references
  RHEA: 21987
